MNXR144378: reaction in the MetaNetX namespace

Reaction: NADH + indigo + H(+) = Leucoindigo + NAD(+)
Mass and charge balanced.
Compounds:
- NADH (MNXM10; chebi:57945), C21H27N7O14P2, charge -2, SMILES NC(=O)C1=CN([C@@H]2O[C@H](COP(=O)([O-])OP(=O)([O-])OC[C@H]3O[C@@H](N4C=NC5=C4N=CN=C5N)[C@H](O)[C@@H]3O)[C@@H](O)[C@H]2O)C=CC1
- indigo (MNXM18650; metacycM:CPD-10525), C16H10N2O2, charge 0, SMILES O=C1C2=C(C=CC=C2)N/C1=C1/NC2=C(C=CC=C2)C1=O
- H(+) (MNXM1; mnx:PROTON), H, charge 1, SMILES [H+]
- Leucoindigo (MNXM168223; sabiorkM:28118), C16H12N2O2, charge 0, SMILES OC1=C(C2=C(O)C3=CC=CC=C3N2)NC2=CC=CC=C21
- NAD(+) (MNXM8; chebi:57540), C21H26N7O14P2, charge -1, SMILES NC(=O)C1=CC=C[N+]([C@@H]2O[C@H](COP(=O)([O-])OP(=O)([O-])OC[C@H]3O[C@@H](N4C=NC5=C4N=CN=C5N)[C@H](O)[C@@H]3O)[C@@H](O)[C@H]2O)=C1
EC numbers: 1

The same reaction in each source database:
- SABIO-RK 12900: NADH + H+ + Indigo = NAD+ + Leucoindigo
